DLG3 (discs, large homolog 3 (Drosophila))
Signalling relations curated in SPIKE. Organism: Homo sapiens.

Interacts with: MDH1 (Y2H) [PMID 16169070]; MCM2 (Y2H) [PMID 16169070]; LRP2 (IP) [PMID 16713569]; TRIM41 (Y2H) [PMID 16169070]; PLK2 (Y2H) [PMID 16169070]; ERBB4 (Y2H) [PMID 10725395, 17145710]; RBP5 (Y2H) [PMID 16169070]; H2BC4 (IP) [PMID 17353931]; CAMK2A (Y2H) [PMID 17145710, 17353931]; SF3B3 (Y2H) [PMID 16169070]; INSM1 (Y2H) [PMID 16169070]; KRT85 (Y2H) [PMID 17145710, 17353931]; KRT82 (Y2H) [PMID 17145710, 17353931]; KRT35 (IP) [PMID 17353931]; KRT34 (Y2H) [PMID 17145710, 17353931]; KRT31 (Y2H) [PMID 17145710, 17353931]; B3GNT8 (Y2H) [PMID 16169070]; S100A3 (IP) [PMID 17353931]; HEATR6 [PMID 16192269]; CUL2 (Y2H) [PMID 17145710, 17353931]; ANXA1 (Y2H) [PMID 17145710, 17353931]; ABCA1 (Y2H) [PMID 17145710]; KLHDC3 (Y2H) [PMID 17145710, 17353931]; H2BC5 (Y2H) [PMID 17145710]; KBTBD4 (Y2H) [PMID 16169070]
Interacts with: GDA [PMID 10542258]; SCN2A (Y2H) [PMID 16169070]; HAP1 (Y2H) [PMID 16169070]; MORN2 (Y2H) [PMID 16169070]